Regulon: dpiA regulon
Organism: Escherichia coli str. K-12 substr. MG1655
Source: Abasy Atlas
Regulator gene: b0620, DNA-binding transcriptional dual regulator DpiA

Activated targets (10):
- citX (b0614), apo-citrate lyase phosphoribosyl-dephospho-CoA transferase: strong evidence
- exuT (b3093), hexuronate transporter: strong evidence
- mdh (b3236), malate dehydrogenase: strong evidence
- dpiB (b0619), DpiB sensory histidine kinase: strong evidence
- dpiA (b0620), DpiA: strong evidence
- citC (b0618), citrate lyase synthetase: strong evidence
- citD (b0617), citrate lyase, acyl carrier γ subunit: strong evidence
- citE (b0616), citrate lyase, citryl-ACP lyase β subunit: strong evidence
- citF (b0615), citrate lyase, citrate-ACP transferase α subunit: strong evidence
- citG (b0613), triphosphoribosyl-dephospho-CoA synthase: strong evidence

Repressed targets (1):
- appY (b0564), AppY DNA-binding transcriptional activator: strong evidence
